Protein complexes predicted from mass spectrometry experiments, hu.MAP 3.0, confidence level 6 of 6 (1 is the highest)
Organism: Homo sapiens

Complex 13724.1: PPP1R37, GLUD2
Complex 13725.1: MIF4GD, PSMD11, PSMD12, PSMD9, PSMD14, PSMA7, PSMD3, TXNL1, PSMD10, PSMG1, PSMC3, PSMB1, PSMA1, PSMA2, PSMA3, PSMA4, PSMB9, PSMA5, PSMB4, PSMB6, PSMB5, PSMC2, PSMB10, PSMC4, PSMD8, PSMB3, PSMB2, PSMD7, USP14, PSMD4, PSMA6, PSME3, PSMC1, PSMC5, PSMC6, UBE3A, PSME1, PSMD2, ODF1, PSME4, PSMD6, ADRM1, PSMD5, MIDN, AKIRIN2, CCDC92, PSMG4, TMEM31, ZFAND2A, STKLD1, PSMA8, ZFAND2B, PSMF1, PSMG2, CCDC74A, REX1BD, CCDC74B, PSMB7, PSMD1, PAAF1, PSMG3, PSME3IP1, AKIRIN1, RNF181, PSME2, PSMD13, POMP, FBXO7, UCHL5
Complex 13726.1: ACSBG1, CIMAP1A, DONSON, DDX41, ANKRD50
Complex 13727.1: AP3B1, AP3D1, AP3M2, AP3S2, AP3B2, AP3M1
Complex 13728.1: SYNGR4, TOP3B, FXR1, FMR1, KBTBD2, MITD1, TDRD3
Complex 13729.1: ABCB1, TAS2R19
Complex 13730.1: PCF11, POLR2I, MPLKIP, NDOR1
Complex 13731.1: MAGEB3, URI1, PPP1R7, CCDC181, HELB, CSRNP1
Complex 13732.1: CLDN20, ACTA1, RAD51, DMC1
Complex 13733.1: HBE1, HBG1, TTC19
Complex 13734.1: TEX28, TMCC2, TMCC1
Complex 13735.1: NDUFS5, KLF6, ZFHX2
Complex 13736.1: TNF, XKRX, FAM234A, TAS2R8, ICOS
Complex 13737.1: GRIN3B, GUCY1A2, MXRA7, GUCY1A1, GUCY1B1, NOX5
Complex 13738.1: FBXO21, ARSI
Complex 13739.1: ARMC12, ADAT2, ADAT3
Complex 13740.1: CALU, WNT1, ADM
Complex 13741.1: EPHA8, BTK, RAB3C
Complex 13742.1: AHCYL1, PITX1, FAM13C, AHCYL2, PITX2, CAPN10
Complex 13743.1: SLC30A4, PRPF40A, RBM25, SFSWAP, BICRA, PUF60
Complex 13744.1: BORA, RRM2B, USP37, PRR36, FZR1
Complex 13745.1: RHOB, RIPOR1, SLC35A5
Complex 13746.1: BCLAF3, CD8A, UBE2A, UBE2B, ERH, ANKDD1A, TASOR2, SLF2, SMC5, EID3, SIMC1, NSMCE1, ESAM, ZNF597, NSMCE2, NSMCE3, SMC6, MPHOSPH8, SLF1, RAD18, NSMCE4A
Complex 13747.1: IGFBP6, MPST, DHDDS
Complex 13748.1: SMAD1, DAB2IP, ANKS1B, SYNGAP1, AGAP2, RASAL2
Complex 13749.1: PNLIPRP1, TMEM132A
Complex 13750.1: VDR, GLMP, ITPKC, NMNAT2
Complex 13751.1: EFCAB7, TTC23, IQCE
Complex 13752.1: ZNF688, GALK2, GTF3C6, PABPC3, GTF3C4
Complex 13753.1: TUBA3C, AP4B1
Complex 13754.1: E2F8, ANXA5, OR1M1, DPH5, GSX1
Complex 13755.1: HSPD1, ACSS1
Complex 13756.1: FXYD1, NDRG3, NDRG4
Complex 13757.1: PRAMEF4, GPC5, PRAMEF5, FXYD6
Complex 13758.1: EPHA3, SLC8A1, ACVRL1, FKBP1B, ACVR1, KCNK18, MARCHF1, LRRIQ1, FZD8
Complex 13759.1: ZIC3, ZNF737, HOXB3, FBN1, FOXG1, ZXDB, NTN5, TKTL2, FBLN5
Complex 13760.1: TRIM23, SET, FAM111B
Complex 13761.1: NR1D1, NR1D2, ATF7IP2, STRA6
Complex 13762.1: RMDN3, FNDC11, INSIG2
Complex 13763.1: AKR7A2, AKR7A3, ACAT1, AKR7L, UPF2
